Inhibition, Na+/I- symporter (NIS)
Key event 424, AOP-Wiki

Level of organisation: Molecular
Cell type: thyroid follicular cell
Component: process sodium:iodide symporter activity (GO:0008507), object sodium/iodide cotransporter (PR:000015171), action decreased
Downstream events: Decrease of Thyroidal iodide; Impairment, Learning and memory; Thyroid hormone synthesis, Decreased; Thyroxine (T4) in serum, Decreased
Taxa (evidence): human (high), rat (high), mouse (high), Pig (high), zebra fish (high), Xenopus (Silurana) epitropicalis (moderate), African clawed frog, mammals (high), fish (moderate), Amphibia (moderate)
Life stages: Pregnancy (high), Birth to < 1 month (high), During brain development (high)
Sex: Mixed (high)

Part of:
- Inhibition of Na+/I- symporter (NIS) leads to learning and memory impairment (AOP 54, as molecular initiating event)
- XX Inhibition of Sodium Iodide Symporter and Subsequent Adverse Neurodevelopmental Outcomes in Mammals (AOP 65, as molecular initiating event)
- Inhibition of iodide pump activity leading to follicular cell adenomas and carcinomas (in rat and mouse) (AOP 110, as molecular initiating event)
- Sodium Iodide Symporter (NIS) Inhibition and Subsequent Adverse Neurodevelopmental Outcomes in Mammals (AOP 134, as molecular initiating event)
- Sodium Iodide Symporter (NIS) Inhibition leading to altered amphibian metamorphosis (AOP 176, as molecular initiating event)

How it works:
Evidence for Perturbation by Stressor
Overview for Molecular Initiating Event
Thyroid Disrupting Chemicals (TDCs) are defined as the xenobiotics that interfere with the thyroid axis with different outcomes for the organism. A very well-studied mechanism of action of the TDCs is the reduction of the circulating levels of THs by inhibiting hormone synthesis in the thyroid gland. For example, perchlorate is a very potent inhibitor of iodide uptake through the sodium/iodide symporter (Tonacchera et al., 2004). Perchlorate has been detected in human breast milk ranging from 1.4 to 92.2 mg μl–1 (10.5 μg l–1 mean) in 18 US states (Kirk et al. 2005), and 1.3 to 411 μg l–1 (9.1 μg l–1 median) in the Boston area, United States (Pearce et al. 2007). Perchlorate has also been detected in human colostrum of 46 women in the Boston area (from < 0.05 to 187.2 μmol l–1 (Leung et al. 2009)). The mechanism of perchlorate action is quite simple, as it is believed to be mediated only by the NIS inhibition (Dohan et al., 2007; Wolff, 1998). Additionally, thiocyanate and nitrate are two known inhibitors that have been found to reduce circulating TH levels (Blount et al., 2006; Steinhaus et al., 2007), but they are both less potent than perchlorate (Tonacchera et al., 2004). However, there are also contradictory results from other studies that showed no correlation between thyroid parameters and perchlorate levels in humans (Pearce et al., 2010; Amitai et al., 2007; Tellez et al., 2005).
Co-occurrence of perchlorate, nitrate, and thiocyanate can alter thyroid function in pregnant women. Horton et al. (2015) have shown positive associations between the weighted sum of urinary concentrations of these three analytes and increased TSH, with perchlorate showing the largest weight in the index. Interestingly, De Groef et al. 2006 showed that nitrate and thiocyanate, acquired through drinking water or food, account for a much larger proportion of iodine uptake inhibition than perchlorate, suggesting that NIS inhibition and any potential downstream effect by perchlorate are highly dependent on the presence of other environmental NIS inhibitors and iodine intake itself (Leung et al., 2010). In particular, Tonacchera et al. (2004) showed that the relative potency of perchlorate to inhibit radioactive I− uptake by NIS is 15, 30 and 240 times that of thiocyanate, iodide, and nitrate respectively on a molar concentration basis. These data are in line with earlier studies in rats (Alexander and Wolff, 1996; Greer et al. 1966). Contradictory findings in these studies may therefore be a result of the confounding mixtures in the environment, masking the primary effect of perchlorate.
Decreased iodine intake can decrease TH production, and therefore exposure to perchlorate might be particularly detrimental in iodine-deficient individuals (Leung et al. 2010). Moreover, biologically based dose-response modeling of the relationships among iodide status (e.g., dietary iodine levels), perchlorate dose, and TH production in pregnant women has shown that iodide intake has a profound effect on the likelihood that exposure to goitrogens will produce hypothyroxinemia (Lewandowski et al. 2015).
During pregnancy TH requirements increase, particularly during the first trimester (Alexander et al. 2004; Leung et al. 2010), due to higher concentrations of thyroxine-binding globulin, placental T4 inner-ring deiodination leading to the inactive reverse T3 (rT3), and transfer of small amounts of T4 to the foetus (during the first trimester foetal thyroid function is absent). Moreover, glomerular filtration rate and clearance of proteins and other molecules are both increased during pregnancy, possibly causing increased renal iodide clearance and a decreased of circulating plasma iodine (Glinoer, 1997). Thus, even though the foetal thyroid can trap iodide by about 12 week of gestation (Fisher and Klein, 1981), high concentrations of maternal perchlorate may potentially decrease thyroidal iodine available to the foetus by inhibiting placental NIS (Leung et al. 2010).
Consequences of TH deficiency depend on the developmental timing of the deficiency (Zoeller and Rovet, 2004). For instance, if the TH deficiency occurs during early pregnancy, offspring show visual attention, visual processing and gross motor skills deficits, while if it occurs later, offspring may show subnormal visual and visuospatial skills, along with slower response speeds and motor deficits. If TH insufficiency occurs after birth, language and memory skills are most predominantly affected (Zoeller and Rovet, 2004).
Along this line, age and developmental stage are crucial in determining sensitivity to NIS inhibitors (e.g., perchlorate, thiocyanate, and nitrate). In this regard, McMullen et al. (2017) have shown that adolescent boys and girls, more than adults, represent vulnerable subpopulations to NIS symporter inhibitors. Altogether these studies indicate that age, gender, developmental stage, and dietary iodine levels can affect the impact of NIS inhibitors.
Finally, ten more small simple-structured molecules were identified in a large screening study (Lecat-Guillet et al., 2008b) that could block iodide uptake by specifically disrupting NIS in a dose-dependent manner. These molecules were named Iodide Transport Blockers (ITBs). There are few organic molecules that lead to NIS inhibition but no direct interaction with NIS has been determined (Gerard et al., 1994; Kaminsky et al., 1991, Lindenthal et al., 2009). Up to date, only dysidenin, a toxin isolated from the marine sponge Dysidea herbacea, has been reported to specifically inhibit NIS (Van Sande et al., 2003). Finally, the aryltrifluoroborates were found to inhibit iodide uptake with an IC50 value of 0.4 μM on rat-derived thyroid cells (Lecat-Guillet et al., 2008a). The biological activity is rationalized by the presence of the BF3− ion as a minimal binding motif for substrate recognition at the iodide binding site.
It has been also shown that many anions, such as ClO3-, SCN-, NO3-, ReO4-, TcO4- and in a lower extent Br- and BF4-, are also acting as NIS substrates and they enter the cell by the same transporter mechanism (Van Sande et al., 2003). It has been also shown that ClO4- is transferred by NIS with high affinity and is considered as one of its most potent inhibitors (Dohan et al., 2007). Most recently, the aryltrifluoroborates were also shown to inhibit NIS function (Lecat-Guillet et al., 2008a). A library of 17,020 compounds was tested by a radioactive screening method with high specificity using transfected mammalian cells (Lecat-Guillet et al., 2008b; 2007) for NIS inhibition evaluation. Further studies with the most powerful iodide transport blockers showed a high diversity in their structure and mode of action (Lindenthal et al., 2009).
Apart from the human, functional NIS protein has been also identified in different species, including the rat (Dai et al., 1996), the mouse (Perron et al., 2001), the pig (Selmi-Ruby et al., 2003), zebrafish (Thienpont et al., 2011) and xenopus (amphibian) (Lindenthal et al., 2009). Mouse and rat NIS proteins contain 618 amino acid residues, while the human and pig variants contain 643. There are several NIS variants that produce three active proteins in the pig due to alternative splicing at mRNA sites that are not present on the other species (Selmi-Ruby et al., 2003).
NIS orthologs are discussed in the review by Darrouzet's group (Darrouzet et al., 2014). Interestingly, functional differences have been identified between mouse or rat NIS (mNIS or rNIS, respectively) and human NIS (hNIS). The rat and themouse orthologs were shown to accumulate radioisotopes more efficiently than the human protein (Dayem et al., 2008; Heltemes et al., 2003). The molecular basis of these functional differences could be helpful for further characterization of NIS. Zhang and collaborators showed that rNIS is localized in a higher proportion at the plasma membrane than hNIS and the N-terminal region up to putative transmembrane helix TM7 appears to be involved in this difference (Zhang et al., 2005). These authors also reported differences in the kinetics of the Na+ binding, implicating the region spanning from TM4 to TM6 and Ser200 of hNIS. They, thus, proposed that this region could be involved in sodium binding (Zhang et al., 2005). In our laboratory, it was shown that the Vmax of the mouse protein is four times higher than the Vmax of the human protein when expressed in the same cell line (HEK-293) (Dayem et al., 2008; Darrouzet et al., 2014). The KmI value determined for hNIS (9.0 ± 0.8 μM) was significantly lower than the KmI for the mouse protein (26.4 ± 3.5 μM) whereas the KmNa values were not significantly different indicating that mNIS has a lower iodide affinity than hNIS. Similarly to the rat protein, mNIS is predominantly localized in the plasma membrane whereas the human ortholog is detected intracellularly in 40% of the cells in which it is expressed (Darrouzet et al., 2014). However, the difference in the Vmax values does not only seem to be related to the higher intracellular localization of hNIS. Using chimeric proteins between human and mouse NIS, we showed that the N-terminal region up to TM8 is most probably involved in iodide binding, and that the region from TM5 to the C terminus could play an important role in targeting the protein to the plasma membrane (Dayem et al., 2008). One of the long-term goals of these studies is the engineering of a chimeric NIS protein most suitable for gene therapy, i.e. preserving regions responsible for the high turnover rate and the efficient plasma membrane localization of the mouse proteinwhile replacing the immunogenic extracellular regions with those of the human ortholog. The porcine NIS gene gives rise to splice variants leading to three active NIS proteins with differences in their C-terminal extremities [4]. However, it is not known if these differences lead to distinct properties (Darrouzet et al., 2014).
There is evidence that the MIE (NIS inhibition) is of relevance also for fish as an expression of the slc5a5 transcript (sodium/iodide co-transporter) has been described by various publications for the zebrafish embryo (see www.zfin.org). It has been demonstrated that NIS inhibitors in zebra fish lead also to a strong repression of thyroid hormone levels (Thienpont et al., 2011) and in xenopus (amphibian) to inhibition of the iodide-induced current (Lindenthal et al., 2009).
Biological state: Sodium/Iodide symporter (NIS) is a key protein in the thyroid function and its role has been thoroughly investigated after the determination of its molecular identity a few decades ago (Dai et al., 1996). NIS is an intrinsic membrane glycoprotein and it belongs to the superfamily of sodium /solute symporters (SSS) and to the family of human transporters SLC5 (De La Vieja, 2000; Jung, 2002). Its molecular weight is 87 kDa and it contains 13 transmembrane domains that transport 2 sodium cations (Na+) for each iodide anion (I-) into the follicular thyroid cell (Dohan et al., 2003). The regulation of NIS protein function is usually cell- and tissue-specific (Hingorani et al., 2010) and it is done at the transcriptional and posttranslational levels, including epigenetic regulation (Darrouzet et al., 2014; Russo et al., 2011a). One of the major NIS regulators is the thyroid stimulating hormone (TSH), which has been shown to enhance NIS mRNA and protein expression, therefore it can contribute to restore and maintain iodide uptake activity (Saito et al., 1997; Kogai et al., 2000). At the posttranslational level TSH also contributes to NIS regulation but the specific mechanisms that underlie these effects are still under investigation (Riedel et al., 2001).
Biological compartments: NIS protein is mainly found at the basolateral plasma membrane of the thyroid follicular cells (Dai et al., 1996), where it actively mediates the accumulation of iodide that is the main component of thyroid hormone synthesis and therefore is considered as a major regulator of thyroid homeostasis. NIS also mediates active I- transport in extrathyroidal tissues but it is commonly agreed that is regulated and processed differently in each tissue. Functional NIS protein has been found in salivary gland ductal cells (Jhiang et al., 1998; La Perle et al., 2013), in the mammary gland during lactation (Perron et al., 2001; Cho et al., 2000), lung epithelial cells (Fragoso et la., 2004), intestinal enterocytes (Nicola et al., 2009), stomach cells (Kotani et al., 1998), placenta (Bidart et al., 2000) and testicular cells (Russo et al. 2011b). Additionally, contradictory results have been obtained regarding the NIS expression in human kidney tissue (Lacroix et al., 2001; Spitzweg et al., 2001). In the case of the lactating breast, it is suggested that NIS serves the transfer of iodide in the cells and its subsequent accumulation in the milk, thereby supplying newborns with this component during this sensitive developmental period (Tazebay et al., 2000). Additionally, NIS mRNA has been detected in various other tissues, such as colon, ovaries, uterus, and spleen (Perron et al., 2001; Spitzweg et al., 1998; Vayre et al., 1999), but the functional NIS protein and the site of its localization has not been verified.
General role in biology: The NIS is known in the field of thyroidology because of its ability to mediate the active transport of I- into the thyrocytes, which is the first and most crucial step for T3 and T4 biosynthesis (Dohan et al., 2000). NIS is located on the basolateral membrane of the thyrocytes and co-transports 2 sodium ions along with 1 iodide (2:1 stoichiometry). The electrochemical gradient of sodium serves as the driving force for iodide uptake and it is generated and maintained by the Na+/K+ ATPase pump, which is located in the same membrane of the thyrocytes. The iodide molecules, after their active transport in the cytoplasm, are passively translocated in the follicular lumen via the transporter protein pendrin and possibly other unknown efflux proteins that are located on the apical membrane (Bizhanova and Kopp, 2009). Subsequently, the thyroid hormones are synthesized in the follicular lumen by incorporating the accumulated iodide, a process which is significantly suppressed in case of NIS dysfunction or inhibition (reviewed in Spitzweg and Morris, 2010). NIS is the last thyroid-related component to be expressed during development at the 10th gestational week, which temporaly coincides with the onset of thyroid function and hormonogenesis (Szinnai et al., 2007). Albeit the localization of NIS is not fully completed at this stage, the iodide accumulation has already started. Mutations of NIS gene (SLCA5A) cause expression of non-functional NIS molecule leading to inability of the thyrocyte to accumulate iodide (Matsuda and Koshugi, 1997; Pohlenz et al., 1998), a condition called iodide transport defect (ITD). This is a rear autosomic recessive disease, which if not properly treated is clinically identified by congenital hypothyroidism, goiter, low I- uptake, low saliva/plasma I- ratio and mental impairment of varying degrees (Dohan et al., 2003). Up to date 13 mutations have been described in the NIS gene (Spitzweg and Morris, 2010) and each one of them produces mutants with different structure but in all cases non-functional. The extensive study after NIS molecular characterization and the numerous findings have convinced the scientists that is one of the most crucial components of the entire thyroid system. Additionally, after the realization that NIS could be also used as diagnostic and therapeutic tool for thyroid and non-thyroid cancers (Portulano et al., 2013) a new research activity concerning this specific mechanism has been initiated.

How it is measured or detected:
There are several methods that are used nowadays to detect the functionality of NIS but none of these methods is OECD validated (OECD Scoping document, 2017). The most well established methods are the following:
1. Measurement of radioiodide uptake (125I-) in NIS expressing cells. For this method the FRTL5 cell line is the most commonly used, as it endogenously express the NIS protein, but also NIS transfected cell lines have been successfully implemented in many cases (Lecat-Guillet et al., 2007; 2008b; Lindenthal et al., 2009). Once inhibitory activity is identified for a compound then further tests are performed in order to verify that the observed effect is specific due to NIS inhibition. This method has been also adapted in a high throughput format and has been already used for the screening of a chemical library of 17.020 compounds (Lecat-Guillet et al., 2008b).
2. More recently a non-radioactive method has been developed, which has been also adapted in a high throughput format (Waltz et al., 2010). It is a simple spectrophotometric assay for the determination of iodide uptake using rat thyroid-derived cells (FRTL5) based on the catalytic effect of iodide on the reduction of yellow cerium(IV) to colorless cerium(III) in the presence of arsenious acid (Sandell-Kolthoff reaction). The assay is fast, highly reproducible and equally sensitive with the radioiodine detection method.
3. A fluorescence-based method has been developed, which uses the variant YFP-H148Q/I152L of the Yellow Fluorescent Protein (YFP) in order to detect the efflux of iodide into the rat FRTL5 cells. As a positive control perchlorate is used as it is a well known competitive inhibitor of iodide transport by NIS. Fluorescence of recombinant YFP-H148Q/I152L is suppressed by perchlorate and iodide with similar affinities. Fluorescence changes in FRTL-5 cells are Na+-dependent, consistent with the Na+-dependence of NIS activity. It is supposed to be an innovative approach to detect the cellular uptake of perchlorate and characterize the kinetics of transport by NIS. This method needs further optimization, as YFP is not specific for iodide and thus binding of other ionic molecules could affect the results of the assay (Cianchetta et al., 2010; Rhoden et al., 2008; Di Bernarde et al., 2011).
4. In vivo 125I uptake assays is based on immunofluorescence analyses of thyroid glands after the treatment of rat with excess I−, injected with Ci Na125I as previously described by Ferreira et al., 2005. Then the thyroid glands are removed and weighed, and the amount of 125I in the thyroid gland is measured in a γ-counter (PerkinElmer; model Wizard). The counts per minute in the thyroid gland are used to calculate the percentage of 125I in the thyroid gland, having in account that 100% corresponded to the counts per minute injected I− into the rat (Arriagada et al., 2015).
5. The U.S. EPA's Endocrine Disruptor Screening Program aims to use high-throughput assays and computational toxicology models to screen and prioritize chemicals that may disrupt the thyroid signaling pathway. Thyroid hormone biosynthesis requires active iodide uptake mediated by the sodium/iodide symporter (NIS). Monovalent anions, such as the environmental contaminant perchlorate, are competitive inhibitors of NIS, yet limited information exists for more structurally diverse chemicals. A novel cell line expressing human NIS, hNIS-HEK293TEPA, was used in a radioactive iodide uptake (RAIU) assay to identify inhibitors of NIS-mediated iodide uptake. The RAIU assay was optimized and performance evaluated with 12 reference chemicals comprising known NIS inhibitors and inactive compounds. An additional 39 chemicals including environmental contaminants were evaluated, with 28 inhibiting RAIU over 20% of that observed for solvent controls. Cell viability assays were performed to assess any confounding effects of cytotoxicity. RAIU and cytotoxic responses were used to calculate selectivity scores to group chemicals based on their potential to affect NIS. RAIU IC50 values were also determined for chemicals that displayed concentration-dependent inhibition of RAIU (≥50%) without cytotoxicity. Strong assay performance and highly reproducible results support the utilization of this approach to screen large chemical libraries for inhibitors of NIS-mediated iodide uptake (Hallinger et al., 2017).
6. This study (Wang et al., 2018) applied a previously validated high-throughput approach to screen for NIS inhibitors in the ToxCast phase I library, representing 293 important environmental chemicals. Here 310 blinded samples were screened in a tiered-approach using an initial single-concentration (100 μM) radioactive-iodide uptake (RAIU) assay, followed by 169 samples further evaluated in multi-concentration (0.001 μM−100 μM) testing in parallel RAIU and cell viability assays. A novel chemical ranking system that incorporates multi-concentration RAIU and cytotoxicity responses was also developed as a standardized method for chemical prioritization in current and future screenings. Representative chemical responses and thyroid effects of high-ranking chemicals are further discussed. This study significantly expands current knowledge of NIS inhibition potential in environmental chemicals and provides critical support to U.S. EPA’s Endocrine Disruptor Screening Program (EDSP) initiative to expand coverage of thyroid molecular targets, as well as the development of thyroid adverse outcome pathways (AOPs).

Taxonomic applicability:
Apart from the human, functional NIS protein has been also identified in different species, including the rat (Dai et al., 1996), the mouse (Perron et al., 2001), the pig (Selmi-Ruby et al., 2003), zebrafish (Thienpont et al., 2011) and in xenopus (amphibian) (Lindenthal et al., 2009). Mouse and rat contain 618 amino acid residues, while the human and pig contain 643. There are several NIS variants that produce three active proteins in the pig due to alternative splicing at mRNA sites that are not present on the other species (Selmi-Ruby et al., 2003).
NIS orthologs are discussed in the review by Darrouzet's group ( Darrouzet et al., 2014). Interestingly, functional differences have been identified between mouse or rat NIS (mNIS or rNIS, respectively) and human NIS (hNIS). The rat and themouse orthologs were shown to accumulate radioisotopes more efficiently than the human protein (Dayem et al., 2008; Heltemes et al., 2003). The molecular basis of these functional differences could be helpful for further characterization of NIS. Zhang and collaborators showed that rNIS is localized in a higher proportion at the plasma membrane than hNIS and the N-terminal region up to putative TM7 appears to be involved in this difference (Zhang et al., 2005). These authors also reported differences in the kinetics of the Na+ binding, implicating the region spanning from TM4 to TM6 and Ser200 of hNIS. They, thus, proposed that this region could be involved in sodium binding (Zhang et al., 2005). In our laboratory, it was shown that the Vmax of the mouse protein is four times higher than the Vmax of the human protein when expressed in the same cell line (HEK-293) (Dayem et al., 2008; Darrouzet et al., 2014). The KmI value determined for hNIS (9.0 ± 0.8 μM) was significantly lower than the KmI for the mouse protein (26.4 ± 3.5 μM) whereas the KmNa values were not significantly different. Similarly to the rat protein, mNIS is predominantly localized in the plasma membrane whereas the human ortholog is detected intracellularly in 40% of the cells in which it is expressed (Darrouzet et al., 2014). However, the difference in the Vmax values does not only seem to be related to the higher intracellular localization of hNIS. Using chimeric proteins between human and mouse NIS, we showed that the N-terminal region up to TM8 is most probably involved in iodide binding, and that the region from TM5 to the C terminus could play an important role in targeting the protein to the plasma membrane (Dayem et al., 2008). One of the long-term goals of these studies is the engineering of a chimeric NIS protein most suitable for gene therapy, i.e. preserving regions responsible for the high turnover rate and the efficient plasma membrane localization of the mouse proteinwhile replacing the immunogenic extracellular regions with those of the human ortholog. The porcine NIS gene gives rise to splice variants leading to three active NIS proteins with differences in their C-terminal extremities [4]. However, it is not known if these differences lead to distinct properties (Darrouzet et al., 2014).
There is evidence that the MIE (NIS inhibition) is of relevance also for fish as an expression of the slc5a5 transcript (sodium/iodide co-transporter) has been described by various publications for the zebrafish embryo (see www.zfin.org). It has been demonstrated that NIS inhibitors in zebrafish lead also to a strong repression of thyroid hormone levels (Thienpont et al., 2011) and in xenopus (amphibian) to inhibition of the iodide-induced current (Lindenthal et al., 2009).
According to the evaluation of the empirical taxonomic domain of applicability (tDOA) of an adverse outcome pathway network for thyroid hormone system disruption (THSD) by Haigis et al., 2023, the level of confidence for a linkage between NIS inhibition and reduced thyroid hormone (TH) levels was considered high for mammals (Buckalew et al., 2020, Concilio et al., 2020, Dayem et al., 2008, Hallinger et al., 2017, Heltemes et al., 2003, Schmutzler et al., 2007, Selmi-Ruby et al., 2003, Wang et al., 2018) and moderate for fish and amphibians (Concilio et al., 2020, Hornung et al., 2010, Lindenthal et al., 2009, McMullen et al., 2017, Opitz et al., 2006; Opitz and Kloas, 2010, Thienpont et al., 2011). This was supported by structural protein conservation analysis by Lalone et al., 2018 and Haigis et al., 2023. Structural protein conservation of mammalian, fish, amphibian, reptilian and avian NIS was found compared to the human (Homo sapiens) protein target using the U.S. Environmental Protection Agency’s Sequence Alignment to Predict Across Species Susceptibility (SeqAPASS v6.0; seqapass.epa.gov/seqapass/) tool, while acknowledging the potential existence of interspecies differences in conservation. No empirical evidence linking NIS inhibition to THSD was found for reptiles and birds.

References:
Alexander EK, Marqusee E, Lawrence J, Jarolim P, Fischer GA, Larsen PR (2004). Timing and magnitude of increases in levothyroxine requirements during pregnancy in women with hypothyroidism. N Engl J Med. Jul 15; 351(3):241-9.
Alexander WD and Wolff J (1996). Thyroidal iodide transport VIII, Relation between transport goitrogenic and antigoitrogenic properties of certain anions. Endocrinology 78 581–590.
Amitai Y, Winston G, Sack J, Wasser J, Lewis M, Blount BC, Valentin-Blasini L, Fisher N, Israeli A, Leventhal A. (2007). Gestational exposure to high perchlorate concentrations in drinking water and neonatal thyroxine levels. Thyroid. 17:843-850.
Arriagada A.A, Eduardo Albornoz, Ma. Cecilia Opazo, Alvaro Becerra, Gonzalo Vidal, Carlos Fardella, Luis Michea, Nancy Carrasco, Felipe Simon, Alvaro A. Elorza, Susan M. Bueno, Alexis M. Kalergis, and Claudia A. (2015).Excess Iodide Induces an Acute Inhibition of the Sodium/Iodide Symporter in Thyroid Male Rat Cells by Increasing Reactive Oxygen Species. Endocrinology. 2015 Apr; 156(4): 1540–1551.
Bidart JM, Lacroix L, Evain-Brion D, Caillou B, Lazar V, Frydman R, Bellet D, Filetti S, Schlumberger M. (2000). Expression of Na+/I− symporter and Pendred syndrome genes in trophoblast cells. J Clin Endocrinol Metab 85:4367–4372.
Bizhanova A, Kopp P. (2009). The sodium-iodide symporter NIS and pendrin in iodide homeostasis of the thyroid. Endocrinol 150:1084-1090.
Blount BC, Pirkle JL, Osterloh JD, Valentin-Blasini L, Caldwell KL. (2006). Urinary perchlorate and thyroid hormone levels in adolescent and adult men and women living in the United States. Env Health Persp. 114:1865-1871.
Buckalew, A. R., Wang, J., Murr, A. S., Deisenroth, C., Stewart, W. M., Stoker, T. E., and Laws, S. C. (2020). Evaluation of potential sodium-iodide symporter (NIS) inhibitors using a secondary Fischer rat thyroid follicular cell (FRTL-5) radioactive iodide uptake (RAIU) assay. Arch. Toxicol. 94, 873–885.
Cho JY, Leveille R, Kao R, Rousset B, Parlow AF, Burak WE Jr, Mazzaferri EL, Jhiang SM. (2000). Hormonal regulation of radioiodide uptake activity and Na+/I− symporter expression in mammary glands. J Clin Endocrinol Metab 85:2936–2943.
Cianchetta S, di Bernardo J, Romeo G, Rhoden KJ. (2010). Perchlorate transport and ihnibition of the sodium iodide symporter measured with the yellow fluorescent protein variant YFP-H148Q/I152L. Toxicol App Pharmacol. 243:372-380.
Concilio, S. C., Zhekova, H. R., Noskov, S. Y., and Russell, S. J. (2020). Inter-species variation in monovalent anion substrate selectivity and inhibitor sensitivity in the sodium iodide symporter (NIS). PLoS One 15, e0229085.
Dai G, Levy O, Carrasco N. (1996). Cloning and characterization of the thyroid iodide transporter. Nature 379:458–460.
Darrouzet E, Lindenthal S, Marcellin D, Pellequer J, Pourcher T. (2014). The sodium/iodide symporter: state of the art of its molecular characterization. Biochim Biophys Acta 1838:244-253.
Dayem M, Basquin C, Navarro V, Carrier P, Marsault R, Chang P, Huc S, Darrouzet E, Lindenthal S, Pourcher T. (2008). Comparison of expressed human and mouse sodium/iodide symporters reveals differences in transport properties and subcellular localization. J Endocrinol. 197:95–109.
De Groef B, Decallonne BR, Van der Geyten S, Darras VM, Bouillon R (2006). Perchlorate versus other environmental sodium/iodide symporter inhibitors: potential thyroid-related health effects. Eur J Endocrinol. Jul;155(1):17-25.
De La Vieja A, Dohan O, Levy O, Carrasco N. (2000). Molecular analysis of the sodium/iodide symporter: impact on thyroid and extrathyroid pathophysiology. Physiol. Rev. 80: 1083–105.
Di Bernardo J, Iosco C, Rhoden KJ. (2011). Intracellular anion fluorescence assay for sodium/iodide symporter substrates. Analyt Biochem. 415:32-38.
Dohan O, De la Vieja A, Carrasco N. (2000). Molecular study of the sodium-iodide symporter (NIS): a new field in thyroidology. Trends Endocrinol Metab. 11:99–105.
Dohan O, De la Vieja A, Paroder V, Riedel C, Artani M, Reed M, Ginter CS, Carrasco N. (2003). The sodium/iodide Symporter (NIS): characterization, regulation, and medical significance. Endocr Rev. 24:48–77.
Dohan O, Portulano C, Basquin C, Reyna-Neyra A, Amzel LM, Carrasco N. (2007). The Na+/I symporter (NIS) mediates electroneutral active transport of the environmental pollutant perchlorate. Proc. Natl. Acad. Sci. U. S. A. 104:20250–20255.
Ferreira ACF, Lima LIVP, Araujo RL, et al. Rapid regulation of thyroid sodium-iodide symporter activity by thyrotrophin and iodine. J Endocrinol. 2005;184:69–76.
Fisher DA and Klein AH (1981). Thyroid development and disorders of thyroid function in the newborn. N Engl J Med. Mar 19; 304(12):702-12.
Fragoso MA, Fernandez V, Forteza R, Randell SH, Salathe M, Conner GE. (2004).Transcellular thiocyanate transport by human airway epithelia. J Physiol 561:183–194.
Gerard C, Rigot V, Penel C. (1994). Chloride channel blockers inhibit the Na+/I- symporter in thyroid follicles in culture. Biochem Biophys Res Communic. 204: 1265-1271.
Glinoer D (1997). The regulation of thyroid function in pregnancy: pathways of endocrine adaptation from physiology to pathology. Endocr Rev. Jun; 18(3):404-33.
Greer MA, Stott AK & Milne KA (1966). Effect of thiocyanate, perchlorate and other anions on thyroidal iodine metabolism. Endocrinology 79 237–247.
Haigis A-C., Vergauwen L., LaLone C.A., Villeneuve D.L., O'Brien J.M., Knapen D. (2023). Cross-species applicability of an adverse outcome pathway network for thyroid hormone system disruption. Toxicol Sci. 195, 1-27.
Hallinger DR, Murr AS, Buckalew AR, Simmons SO, Stoker TE, Laws SC. (2017). Development of a screening approach to detect thyroid disrupting chemicals that inhibit the human sodium iodide symporter (NIS). Toxicol In Vitro. Apr;40:66-78.
Heltemes LM, Hagan CR, Mitrofanova EE, Panchal RG, Guo J, Link CJ. (2003). The rat sodium iodide symporter gene permits more effective radioisotope concentration than the human sodium iodide symporter gene in human and rodent cancer cells. Cancer Gene Ther. 10:14–22.
Hingorani M, Spitzweg C, Vassaux G, Newbold K, Melcher A, Pandha H, Vile R, Harrington K. (2010). The biology of the sodium iodide symporter and its potential for targeted gene delivery. Curr Cancer Drug Targets 10:242–267.
Hornung, M. W., Degitz, S. J., Korte, L. M., Olson, J. M., Kosian, P. A., Linnum, A. L., and Tietge, J. E. (2010). Inhibition of thyroid hormone release from cultured amphibian thyroid glands by methimazole, 6-propylthiouracil, and perchlorate. Toxicol. Sci. 118, 42–51.
Horton MK, Blount BC, Valentin-Blasini L, Wapner R, Whyatt R, Gennings C, Factor-Litvak P (2015). CO-occurring exposure to perchlorate, nitrate and thiocyanate alters thyroid function in healthy pregnant women. Environ Res. Nov;143(Pt A):1-9.
Jhiang SM, Cho JY, Ryu KY, DeYoung BR, Smanik PA, McGaughy VR, Fischer AH, Mazzaferri EL. (1998). An immunohistochemical study of Na+/I− symporter in human thyroid tissues and salivary gland tissues. Endocrinology 139:4416–4419.
Jung H. (2002). The sodium/substrate symporter family: structural and functional features. FEBS Lett. 529:73–77.
Kaminsky SM, Levy O, Garry MT, Carrasco N. (1991). Inhibition of the Na+/I- symporter by harmaline and 3-amino-1-methyl-5H-pyridol(4,3-b)indole acetate in thyroid cells and membrane vesicles. Eur J Biochem. 200:203-207.
Kirk AB, Martinelango PK, Tian K, Dutta A, Smith EE, Dasgupta PK (2005). Perchlorate and iodide in dairy and breast milk. Environ Sci Technol. Apr 1; 39(7):2011-7.
Kogai T, Curcio F, Hyman S, Cornford EM, Brent GA, Hershman JM. (2000). Induction of follicle formation in long-term cultured normal human thyroid cells treated with thyrotropin stimulates iodide uptake but not sodium/iodide symporter messenger RNA and protein expression. J Endocrinol 167:125–135.
Kotani T, Ogata Y, Yamamoto I, Aratake Y, Kawano JI, Suganuma T, Ohtaki S. (1998). Characterization of gastric Na+/I− symporter of the rat. Clin Immunol Immunopathol 89:271–278.
Lalone, C. A., Villeneuve, D. L., Doering, J. A., Blackwell, B. R., Transue, T. R., Simmons, C. W., Swintek, J., Degitz, S. J., Williams, A. J., and Ankley, G. T. (2018). Evidence for cross species extrapolation of mammalian-based high-throughput screening assay results. Environ. Sci. Technol. 52, 13960–13971.
La Perle KM, Kim DC, Hall NC, Bobbey A, Shen DH, Nagy R, Wakely PE Jr, Leman A, Jarjoura D, Jhiang SM. (2013). Modulation of sodium/iodide symporter expression in the salivary gland. Thyroid 23:1029-1036.
Lacroix L, Mian C, Caillou B, Talbot M, Filetti S, Schlumberger M, Bidart JM. (2001). Na+/I- symporter and pendred syndrome gene and protein expressions in human extra-thyroidal tissues. Eur J Endocrinol 144:297-302.
Lecat-Guillet N, Ambroise Y. (2008a). Discovery of aryltrifluoroborates as potent sodium/iodide symporter (NIS) inhibitors. Chem Med Chem 3:1207–1209.
Lecat-Guillet N, Merer G, Lopez R, Pourcher T, Rousseau B, Ambroise Y. (2008b). Small-molecule inhibitors of sodium iodide symporter function. Chembiochem 9:889–895.
Lecat-Guillet N, Merer G, Lopez R, Pourcher T, Rousseau B, Ambroise Y. (2007). A 96-well automated radioiodide uptake assay for sodium/iodide symporter inhibitors. Assay Drug Dev Technol 5:535-540.
Leung AM, Pearce EN, Hamilton T, He X, Pino S, Merewood A, Braverman LE (2009). Colostrum iodine and perchlorate concentrations in Boston-area women: a cross-sectional study. Clin Endocrinol (Oxf). Feb; 70(2):326-30.
Leung AM, Pearce EN, Braverman LE (2010). Perchlorate, iodine and the thyroid. Best Pract Res Clin Endocrinol Metab. Feb;24(1):133-41.
Lewandowski TA, Peterson MK2, Charnley G (2015). Iodine supplementation and drinking-water perchlorate mitigation. Food Chem Toxicol. Jun;80:261-70.
Lindenthal S, Lecat-Guillet N, Ondo-Mendez A, Ambroise Y, Rousseau B, Pourcher T. (2009). Characterization of small-molecule inhibitors of the sodium iodide symporter. J Endocrinol 200:357–365.
Matsuda A, Kosugi S. (1997). A homozygous missense mutation of the sodium/iodide symporter gene causing iodide transport defect. J Clin Endocrinol Metab 82:3966–3971.
McMullen J, Ghassabian A, Kohn B, Trasande L (2017). Identifying Subpopulations Vulnerable to the Thyroid-Blocking Effects of Perchlorate and Thiocyanate. J Clin Endocrinol Metab. Jul 1;102(7):2637-2645.
Nicola JP, Basquin C, Portulano C, Reyna-Neyra A, Paroder M, Carrasco N. (2009). The Na+/I− symporter mediates active iodide uptake in the intestine. Am J Physiol Cell Physiol 296:C654–C662.
OECD Series on Testing and Assessment (2017). New Scoping Document on in vitro and ex vivo Assays for the Identification of Modulators of Thyroid Hormone Signalling (page 36 - 38).
Opitz, R., Trubiroha, A., Lorenz, C., Lutz, I., Hartmann, S., Blank, T., Braunbeck, T., and Kloas, W. (2006). Expression of sodium-iodide symporter mRNA in the thyroid gland of Xenopus laevis tadpoles: Developmental expression, effects of antithyroidal compounds, and regulation by TSH. J. Endocrinol. 190, 157–170.
Opitz, R., and Kloas, W. (2010). Developmental regulation of gene expression in the thyroid gland of Xenopus laevis tadpoles. Gen. Comp. Endocrinol. 168, 199–208.
Pearce EN, Lazarus JH, Smyth PPA, He X, Dall'amico D, Parkes AB, Burns R, Smith DF, Maina A, Bestwick JP, Jooman M, Leung AM, Braverman LE. (2010). Perchlorate and thiocyanante exposure and thyroid function in first-trimester pregnant women. J Clin Endocrinol Metab. 95:3207-3215.
Pearce EN, Leung AM, Blount BC, Bazrafshan HR, He X, Pino S, Valentin-Blasini L, Braverman LE (2007). Breast milk iodine and perchlorate concentrations in lactating Boston-area women. J Clin Endocrinol Metab. May; 92(5):1673-7.
Perron B, Rodriguez AM, Leblanc G, Pourcher T. (2001). Cloning of the mouse sodium iodide symporter and its expression in the mammary gland and other tissues. J Endocrinol 170:185–196.
Pohlenz J, Rosenthal IM, Weiss RE, Jhiang SM, Burant C, Refetoff S. (1998). Congenital hypothyroidism due to mutations in the sodium/iodide symporter. Identification of a nonsense mutation producing a downstream cryptic 3' splice site. J Clin Invest 101:1028-1035.
Portulano C, Paroder-Belenitsky M, Carrasco N. (2014). The Na+/I- symporter (NIS): mechanism and medical impact. Endocr Rev. 35:106-49.
Rhoden KJ, Cianchetta S, Duchi S, Romeo G. (2008). Fluorescence quantitation of thyrocyte iodide accumulation with the yellow fluorescent protein variant YFP-H148Q/I152L. Analyt Biochem. 373:239-246.
Riedel C, Levy O, Carrasco N. (2001). Post-transcriptional regulation of the sodium/iodide symporter by thyrotropin. J Biol Chem 276:21458–21463.
Russo D, Damante G, Puxeddu E, Durante C, Filetti S. (2011a). Epigenetics of thyroid cancer and novel therapeutic targets. J Mol Endocrinol 46:R73–R81.
Russo D, Scipioni A, Durante C, Ferretti E, Gandini L, Maggisano V, Paoli D, Verrienti A, Costante G, Lenzi A, Filetti S. (2011b). Expression and localization of the sodium/iodide symporter (NIS) in testicular cells. Endocrine 40:35–40.
Saito T, Endo T, Kawaguchi A, Ikeda M, Nakazato M, Kogai T, Onaya T. (1997). Increased expression of the Na+/I− symporter in cultured human thyroid cells exposed to thyrotropin and in Graves’thyroid tissue. J Clin Endocrinol Metab 82:3331–3336.
Schmutzler, C., Gotthardt, I., Hofmann, P. J., Radovic, B., Kovacs, G., Stemmler, L., Nobis, I., Bacinski, A., Mentrup, B., Ambrugger, P., et al. (2007). Endocrine disruptors and the thyroid gland-a combined in vitro and in vivo analysis of potential new biomarkers. Environ. Health Perspect. 115, 77–83.
Selmi-Ruby S, Watrin C, Trouttet-Masson S, Bernier-Valentin F, Flachon V, Munari-Silem Y, Rousset B. (2003). The porcine sodium/iodide symporter gene exhibits an uncommon expression pattern related to the use of alternative splice sites not present in the human or murine species. Endocrinology. 144:1074–1085.
Spitzweg C, Dutton CM, Castro MR, Bergert ER, Goellner JR, Heufelder AE, Morris JC. (2001). Expression of the sodium iodide symporter in human kidney. Kidney Int 59:1013-1023.
Spitzweg C, Joba W, Eisenmenger W, Heufelder AE. (1998). Analysis of human sodium iodide symporter gene expression in extrathyroidal tissues and cloning of its complementary deoxyribonucleic acids from salivary gland, mammary gland, and gastric mucosa. J Clin Endocrinol Metab. 83:1746–1751.
Spitzweg C, Morris JC. (2010). Genetics and phenomics of hypothyroidism and goiter due to NIS mutations. Mol Cell Endocrinol 322: 56-63. Steinmaus C, Miller MD, Howd R. (2007). Impact of smoking and thiocyanate on perchlorate and thyroid hormone associations in the 2001-2002 National Health and Nutrition Examination Survey. Env Health Persp. 115:1333-1338.
Szinnai G, Lacroix L, Carré A, Guimiot F, Talbot M, Martinovic J, Delezoide AL, Vekemans M, Michiels S, Caillou B, Schlumberger M, Bidart JM, Polak M. (2007). Sodium/iodide symporter (NIS) gene expression is the limiting step for the onset of thyroid function in the human fetus. J Clin Endocrinol Metab. 92:70–76.
Tazebay UH, Wapnir IL, Levy O, Dohan O, Zuckier LS, Hua Zhao Q, Fu Deng H, Amenta PS, Fineberg S, Pestell RG, Carrasco N. (2000). The mammary gland iodide transporter is expressed during lactation and in breast cancer. Nat. Med. 6:871–878.
Tellez RT, Chacon PM, Abarca CR, Blount BC, Van Landingham CB, Crump KS, Gibbs JP. (2005). Long-term environmental exposure to perchlorate through drinking water and thyroid function during pregnancy and the neonatal period. Thyroid. 15:963-975.
Thienpont B, Tingaud-Sequeira A, Prats E, Barat, C., Babin P.J, Raldua D, 2011. Zebrafish eleutheroembryos provide a suitable vertebrate model for screening chemicals that impair thyroid hormone synthesis. Environ Sci Technol 45, 7525-7532.)
Tonacchera M, Pinchera A, Dimida A, Ferrarini E, Agretti P, Vitti P, Santini F, Crump K, Gibbs J. (2004). Relative potencies and additivity of perchlorate, thiocyanate, nitrate and iodide on the inhibition of radioactive iodide uptake by the human sodium iodide symporter. Thyroid. 14:1012-1019.
Van Sande J, Massart C, Beauwens R, Schoutens A, Costagliola S, Dumont JE, Wolff J. (2003). Anion selectivity by the sodium iodide symporter. Endocrinology 144:247–252.
Vayre L, Sabourin JC, Caillou B, Ducreux M, Schlumberger M, Bidart JM. (1999). Immunohistochemical analysis of Na-/I- symporter distribution in human extra-thyroidal tissues. Eur J Endocrinol. 141:382–386.
Waltz F, Pillette L, Ambroise Y. (2010). A nonradioactive iodide uptake assay for sodium iodide symporter function. Analytic Biochem. 396:91-95.
Wolff J. (1998). Perchlorate and the thyroid gland. Pharmacol Rev. 50:89-105.
Wang J, Hallinger DR, Murr AS, Buckalew AR, Simmons SO, Laws SC, Stoker TE (2018). High-Throughput Screening and Quantitative Chemical Ranking for Sodium-Iodide Symporter Inhibitors in ToxCast Phase I Chemical Library. Environ Sci Technol. 2018 May 1;52(9):5417-5426.
Zhang Z, Liu YY, Jhiang SM. (2005). Cell surface targeting accounts for the difference in iodide uptake activity between human Na+/I− symporter and rat Na+/I− symporter. J Clin Endocrinol Metab. 90:6131–6140.
Zoeller RT, Rovet J (2004). Timing of thyroid hormone action in the developing brain: clinical observations and experimental findings. J Neuroendocrinol. Oct;16(10):809-18.